RHEA:41812: (2E)-butenoyl-[ACP] + NADPH + H(+) = butanoyl-[ACP] + NADP(+)

Left side:
- (2E)-butenoyl-[ACP]: GENERIC:9627; reactive part O-(S-2E-butenoylpantetheine-4'-phosphoryl)-L-serine residue (CHEBI:78453)
- NADPH [NADPH(4−)]: CHEBI:57783; formula C21H26N7O17P3, charge -4; SMILES NC(=O)C1=CN([C@@H]2O[C@H](COP(=O)([O-])OP(=O)([O-])OC[C@H]3O[C@@H](n4cnc5c(N)ncnc54)[C@H](OP(=O)([O-])[O-])[C@@H]3O)[C@@H](O)[C@H]2O)C=CC1
- H(+) [hydron]: CHEBI:15378; formula H, charge 1; SMILES [H+]
Right side:
- butanoyl-[ACP]: GENERIC:9628; reactive part O-(S-butanoylpantetheine-4'-phosphoryl)-L-serine residue (CHEBI:78454)
- NADP(+) [NADP(3−)]: CHEBI:58349; formula C21H25N7O17P3, charge -3; SMILES NC(=O)c1ccc[n+]([C@@H]2O[C@H](COP(=O)([O-])OP(=O)([O-])OC[C@H]3O[C@@H](n4cnc5c(N)ncnc54)[C@H](OP(=O)([O-])[O-])[C@@H]3O)[C@@H](O)[C@H]2O)c1
Reaction SMILES (left to right): *N[C@@H](COP(=O)([O-])OCC(C)(C)[C@@H](O)C(=O)NCCC(=O)NCCSC(=O)/C=C/C)C(*)=O.NC(=O)C1=CN([C@@H]2O[C@H](COP(=O)([O-])OP(=O)([O-])OC[C@H]3O[C@@H](N4C=NC5=C4N=CN=C5N)[C@H](OP(=O)([O-])[O-])[C@@H]3O)[C@@H](O)[C@H]2O)C=CC1.[H+]>>*N[C@@H](COP(=O)([O-])OCC(C)(C)[C@@H](O)C(=O)NCCC(=O)NCCSC(=O)CCC)C(*)=O.NC(=O)C1=CC=C[N+]([C@@H]2O[C@H](COP(=O)([O-])OP(=O)([O-])OC[C@H]3O[C@@H](N4C=NC5=C4N=CN=C5N)[C@H](OP(=O)([O-])[O-])[C@@H]3O)[C@@H](O)[C@H]2O)=C1
Status: approved, chemically balanced.
Gene Ontology function: GO:0141148 enoyl-[acyl-carrier-protein] reductase (NADPH) activity
Specific form of: a 2,3-saturated acyl-[ACP] + NADP(+) = a (2E)-enoyl-[ACP] + NADPH + H(+) (RHEA:22564)

Enzymes curated in Swiss-Prot (10 proteins, 6 organisms):
- Bacillus subtilis (strain 168): fabL, Enoyl-[acyl-carrier-protein] reductase [NADPH] FabL (P71079; physiological direction left-to-right; experimental; PMID:11007778)
- Homo sapiens (Human): FASN, Fatty acid synthase (P49327; physiological direction left-to-right; experimental; PMID:7567999, PMID:8962082, PMID:9356448); MECR, Enoyl-[acyl-carrier-protein] reductase, mitochondrial (Q9BV79; physiological direction left-to-right; curator inference; PMID:18479707)
- Bos taurus (Bovine): FASN, Fatty acid synthase (Q71SP7; physiological direction left-to-right; curator inference; PMID:16772574); MECR, Enoyl-[acyl-carrier-protein] reductase, mitochondrial (Q7YS70; physiological direction left-to-right; by similarity)
- Gallus gallus (Chicken): FASN, Fatty acid synthase (P12276; physiological direction left-to-right; by similarity)
- Mus musculus (Mouse): Fasn, Fatty acid synthase (P19096; physiological direction left-to-right; by similarity); Mecr, Enoyl-[acyl-carrier-protein] reductase, mitochondrial (Q9DCS3; physiological direction left-to-right; by similarity)
- Rattus norvegicus (Rat): Fasn, Fatty acid synthase (P12785; physiological direction left-to-right; curator inference; PMID:8250834); Mecr, Enoyl-[acyl-carrier-protein] reductase, mitochondrial (Q9Z311; physiological direction left-to-right; by similarity)

Literature: PMID:11007778, PMID:7567999, PMID:9356448, PMID:8962082, PMID:6112225
